# MED25 (mediator complex subunit 25)

Organism: Homo sapiens
Source: CollecTRI2
Regulator class: candidate transcription cofactor
Content: signed links from curated resources and from text mining of abstracts (ExTRI2); counts in brackets are statements of an increase or a decrease

Activated targets (7):
- NR0B1 (nuclear receptor subfamily 0 group B member 1): ExTRI2; PMID 32777679
- RXRA (retinoid X receptor alpha): ExTRI2, GOA (2 up, 0 down); PMID 17641689
- RARA (retinoic acid receptor alpha): ExTRI2, GOA (6 up, 0 down); PMID 17641689, 21110951
- LGALS4 (galectin 4): ExTRI2; PMID 14983011
- MMP1 (matrix metallopeptidase 1): ExTRI2; PMID 23531547
- HCFC1 (host cell factor C1): ExTRI2 (2 up, 0 down); PMID 14983011, 14657022
- CYP2C9 (cytochrome P450 family 2 subfamily C member 9): ExTRI2 (4 up, 0 down); PMID 25391650, 24960263, 27273787

Repressed targets (3):
- CEBPA (CCAAT enhancer binding protein alpha): ExTRI2; PMID 37047128
- PPARG (peroxisome proliferator activated receptor gamma): ExTRI2; PMID 37047128
- THRA (thyroid hormone receptor alpha): GOA; PMID 17641689

Targets with no sign in the literature, given a positive sign by the database's default rules (2):
- ALDH1A2 (aldehyde dehydrogenase 1 family member A2): ExTRI2; PMID 27166374
- SOX9 (SRY-box transcription factor 9): ExTRI2; PMID 21628799
